Pathway figure: Fermentative hydrogen production from glucose by C
Paper: Metabolically engineered bacteria for producing hydrogen via fermentation. Gönül Vardar‐Schara, et al. Microb Biotechnol. 2008 Mar;1(2):107-125. PMC3864445, F3

Caption: Fermentative hydrogen production from glucose by C. acetobutylicum, a strict anaerobic bacterium. Hydrogen can be produced through the action of PFOR and NFOR. The maximum theoretical hydrogen yield is 4 mol of H2 per mole of glucose, with acetate or acetone as the fermentation end‐product. The glucose metabolic pathway results in lactate, acetate, ethanol, acetone, butanol and butyrate as fermentation end‐products. The proteins shown in bold with an asterisk have been studied in Clostridium species through metabolic engineering in order to enhance biohydrogen production. G3PDH, glyceraldehyde‐3‐phosphate dehydrogenase; PFOR, pyruvate ferredoxin oxidoreductase; NFOR, NADH:ferredoxin oxidoreductase; NADH, nicotineamide‐adenine dinucleotide; red, reduced.
